Lipoic acid metabolism in Cereibacter sphaeroides
Subsystem of Imam2011_RhodobacterSphaeroides_MetabolicNetwork (BioModels MODEL1106220000), a genome-scale metabolic model of Cereibacter sphaeroides. It holds 4 reactions and 2 genes.

- Octanoyl-[acp] + 2 Sulfur + 2 S-Adenosyl-L-methionine + 2 H <=> Lipoyl-[acp] + 2 L-Methionine + 2 5'-Deoxyadenosine in the cytosol. lipoyl synthase, encoded by RSP_2783.
- Lipoyl-[acp] + Apoprotein <=> ProteinN6-(lipoyl)lysine + Acyl-carrierprotein + H in the cytosol. lipoate-protein ligase B, encoded by RSP_1878.
- Octanoyl-[acp] + Apoprotein <=> ProteinN6-(octanoyl)lysine + Acyl-carrierprotein + H in the cytosol. lipoate-protein ligase B, encoded by RSP_1878.
- ProteinN6-(octanoyl)lysine + 2 Sulfur + 2 S-Adenosyl-L-methionine + 2 H => ProteinN6-(lipoyl)lysine + 2 L-Methionine + 2 5'-Deoxyadenosine in the cytosol. lipoyl synthase, encoded by RSP_2783.

Genes: RSP_2783, RSP_1878